Pathway: tRNA-queuosine biosynthesis
Organism: Rubrobacter xylanophilus (strain DSM 9941 / JCM 11954 / NBRC 16129 / PRD-1)

Class: tRNA modification

Member: S-adenosylmethionine:tRNA ribosyltransferase-isomerase, gene queA (Rxyl_1329), UniProt Q1AWD5, EC 2.4.99.17
  7-aminomethyl-7-carbaguanosine(34) in tRNA + S-adenosyl-L-methionine = epoxyqueuosine(34) in tRNA + adenine + L-methionine + 2 H(+) [RHEA:32155]
  Location: Cytoplasm
  Function: Transfers and isomerizes the ribose moiety from AdoMet to the 7-aminomethyl group of 7-deazaguanine (preQ1-tRNA) to give epoxyqueuosine (oQ-tRNA).
  Evidence for the pathway: by sequence model
